Regulon: Znr regulon
Organism: Mycobacterium leprae TN
Source: RegPrecise 3
Regulator type: Transcription factor
Size: 2 genes in 1 operons
Method: comparative genomics reconstruction; positions are relative to the first gene's start codon
Biological process: Zinc homeostasis
Effector: Zinc ion, (Zn2+)
Regulator family: ArsR
Regulator locus tag: ML0825
Regulog: Znr - Mycobacteriaceae

Regulated operons:
Operon znr-zur
  Site: CATGCGCCATCACGCATG at -80 (score 6.1)
  znr (ML0825): Zinc homeostasis transcriptional regulator Znr, ArsR family
  zur (ML0824): Zinc homeostasis transcriptional regulator Zur, Fur family
